# mitogen-activated protein kinase kinase kinase 1
KEGG ortholog K04416
Symbol: MAP3K1, MEKK1
EC: 2.7.11.25

Pathways
- MAPK signaling pathway (map04010)
- Ubiquitin mediated proteolysis (map04120)
- Tight junction (map04530)
- RIG-I-like receptor signaling pathway (map04622)
- Neurotrophin signaling pathway (map04722)
- GnRH signaling pathway (map04912)
- Growth hormone synthesis, secretion and action (map04935)
- Hepatitis B (map05161)
- Human T-cell leukemia virus 1 infection (map05166)

Diseases
- 46,XY gonadal dysgenesis (H00607)

Functional classification
- KEGG Orthology (KO) > Brite Hierarchies > Protein families: metabolism > Protein kinases
- KEGG Orthology (KO) > Brite Hierarchies > Protein families: genetic information processing > Ubiquitin system
- Enzymes > 2. Transferases > 2.7  Transferring phosphorus-containing groups > 2.7.11  Protein-serine/threonine kinases > 2.7.11.25  mitogen-activated protein kinase kinase kinase
- Protein kinases > Serine/threonine kinases: STE group > STE11 family
- Ubiquitin system > Ubiquitin ligases (E3) > Single Ring-finger type E3 > Other single Ring-finger type E3

Genes in model organisms
- Homo sapiens (human): MAP3K1
- Mus musculus (house mouse): Map3k1
- Rattus norvegicus (rat): Map3k1
- Danio rerio (zebrafish): map3k1

Cross-references
- GO: 0004709

References
- Lu Z et al. The PHD domain of MEKK1 acts as an E3 ubiquitin ligase and mediates ubiquitination and degradation of ERK1/2. Mol Cell 9:945-56 (2002) doi:10.1016/S1097-2765(02)00519-1
- Xia Y et al. JNKK1 organizes a MAP kinase module through specific and sequential interactions with upstream and downstream components mediated by its amino-terminal extension. Genes Dev 12:3369-81 (1998) PMID:9808624
